Glycine and Serine Metabolism in Saccharomyces cerevisiae
Subsystem of Szappanos2011_GeneticInteractionNetwork_YeastMetabolism (BioModels MODEL1107190000), a genome-scale metabolic model of Saccharomyces cerevisiae. It holds 19 reactions and 17 genes.

1. Alanine glyoxylate aminotransferase irreversible (AGTi), EC 2.6.1.44
   L Alanine + Glyoxylate => Glycine + Pyruvate  (cytosol)
   Genes: AGX1 [YFL030W]

2. glycine hydroxymethyltransferase reversible (GHMT2r), EC 2.1.2.1
   L Serine + 5 6 7 8 Tetrahydrofolate <=> Glycine + H2O + 5 10 Methylenetetrahydrofolate  (cytosol)
   Genes: SHM2 [YLR058C]

3. glycine hydroxymethyltransferase reversible mitochondrial (GHMT2rm), EC 2.1.2.1
   L Serine + 5 6 7 8 Tetrahydrofolate <=> Glycine + H2O + 5 10 Methylenetetrahydrofolate  (mitochondria)
   Genes: SHM1 [YBR263W]

4. glycine cleavage complex lipoamide mitochondrial (GCC2am), EC 1.4.4.2
   Glycine + H + Lipoamide <=> S aminomethyldihydrolipoamide + CO2  (mitochondria)
   Genes: GCV1 [YDR019C] and GCV2 [YMR189W] and GCV3 [YAL044C] and LPD1 [YFL018C]

5. glycine cleavage system lipoamide irreversible mitochondrial (GCC2bim), EC 2.1.2.10
   S aminomethyldihydrolipoamide + 5 6 7 8 Tetrahydrofolate => Dihydrolipoamide + 5 10 Methylenetetrahydrofolate + Ammonium  (mitochondria)
   Genes: GCV1 [YDR019C] and GCV2 [YMR189W] and GCV3 [YAL044C] and LPD1 [YFL018C]

6. glycine cleavage complex lipoamide mitochondrial (GCC2cm), EC 1.8.1.4
   Dihydrolipoamide + NAD+ <=> H + Lipoamide + Nicotinamide adenine dinucleotide reduced  (mitochondria)
   Genes: GCV1 [YDR019C] and GCV2 [YMR189W] and GCV3 [YAL044C] and LPD1 [YFL018C]

7. glycine cleavage complex lipoylprotein mitochondrial (GCCam), EC 1.4.4.2
   Glycine + H + Lipoylprotein <=> S Aminomethyldihydrolipoylprotein + CO2  (mitochondria)
   Genes: GCV1 [YDR019C] and GCV2 [YMR189W] and GCV3 [YAL044C] and LPD1 [YFL018C]

8. glycine cleavage complex lipoylprotein irreversible mitochondrial (GCCbim), EC 2.1.2.10
   S Aminomethyldihydrolipoylprotein + 5 6 7 8 Tetrahydrofolate => Dihydrolipolprotein + 5 10 Methylenetetrahydrofolate + Ammonium  (mitochondria)
   Genes: GCV1 [YDR019C] and GCV2 [YMR189W] and GCV3 [YAL044C] and LPD1 [YFL018C]

9. glycine cleavage complex lipoylprotein mitochondrial (GCCcm), EC 1.8.1.4
   Dihydrolipolprotein + NAD+ <=> H + Lipoylprotein + Nicotinamide adenine dinucleotide reduced  (mitochondria)
   Genes: GCV1 [YDR019C] and GCV2 [YMR189W] and GCV3 [YAL044C] and LPD1 [YFL018C]

10. glycine cleavage system mitochondrial (GLYCLm), EC 2.1.2.10
   Glycine + NAD+ + 5 6 7 8 Tetrahydrofolate => CO2 + 5 10 Methylenetetrahydrofolate + Nicotinamide adenine dinucleotide reduced + Ammonium  (mitochondria)
   Genes: GCV1 [YDR019C] and GCV2 [YMR189W] and GCV3 [YAL044C] and LPD1 [YFL018C]

11. homoserine dehydrogenase NADH irreversible (HSDxi), EC 1.1.1.3
   L Aspartate 4 semialdehyde + H + Nicotinamide adenine dinucleotide reduced => L Homoserine + NAD+  (cytosol)
   Genes: HOM6 [YJR139C]

12. homoserine kinase (HSK), EC 2.7.1.39
   ATP + L Homoserine => ADP + H + O Phospho L homoserine  (cytosol)
   Genes: THR1 [YHR025W]

13. homoserine dehydrogenase NADP irreversible (HSDyi), EC 1.1.1.3
   L Aspartate 4 semialdehyde + H + Nicotinamide adenine dinucleotide phosphate reduced => L Homoserine + NADP+  (cytosol)
   Genes: HOM6 [YJR139C]

14. phosphoglycerate dehydrogenase (PGCD), EC 1.1.1.95
   3 Phospho D glycerate + NAD+ => 3 Phosphohydroxypyruvate + H + Nicotinamide adenine dinucleotide reduced  (cytosol)
   Genes: SER3 [YER081W] or SER33 [YIL074C]

15. phosphoserine transaminase (PSERT), EC 2.6.1.52
   3 Phosphohydroxypyruvate + L Glutamate => 2 Oxoglutarate + O Phospho L serine  (cytosol)
   Genes: SER1 [YOR184W]

16. phosphoserine phosphatase L serine (PSP_L), EC 3.1.3.3
   H2O + O Phospho L serine => Phosphate + L Serine  (cytosol)
   Genes: SER2 [YGR208W]

17. cystathionine beta synthase (CYSTS), EC 4.2.1.22
   L Homocysteine + L Serine => L Cystathionine + H2O  (cytosol)
   Genes: CYS4 [YGR155W]

18. L serine dehydrogenase (LSERDHr), EC 1.1.1.276
   NADP+ + L Serine <=> 2 Aminomalonate semialdehyde + H + Nicotinamide adenine dinucleotide phosphate reduced  (cytosol)
   Genes: ORA1 [YMR226C]

19. L serine deaminase (SERD_L), EC 4.3.1.17
   L Serine => Ammonium + Pyruvate  (cytosol)
   Genes: CHA1 [YCL064C] or SDL1 [YIL168W]

Genes: AGX1, CYS4, GCV1, GCV2, GCV3, LPD1, SHM2, SHM1, HOM6, THR1, ORA1, SER3, SER33, SER1, SER2, CHA1, SDL1